Organism: Homo sapiens
Assembly: Heterotrimer

Components:
- SCN4A (Sodium channel protein type 4 subunit alpha, UniProt P35499), 1 copy
- SCN4B (Sodium channel regulatory subunit beta-4, UniProt Q8IWT1), 1 copy
- SCN3B (Sodium channel regulatory subunit beta-3, UniProt Q9NY72), 1 copy

Disease: Paramyotonia congenita of Von Eulenburg is characterized by exercise- or cold-induced myotonia and muscle weakness. Prevalence is unknown. The syndrome is nonprogressive and is transmitted as an autosomal dominant trait. It is caused by mutations in the gene encoding the alpha subunit of the type IV voltage-gated sodium channel (SCN4A; 17q23.3) MONDO:0008195].; An autosomal dominant channelopathy characterized by episodic flaccid generalized muscle weakness associated with high levels of serum potassium. Concurrence of myotonia is found in HYPP patients. [MONDO:0008224].; A disorder closely related to hyperkalemic periodic paralysis, but marked by a lack of alterations in potassium levels during attacks of muscle weakness [MONDO:0008225].; Any congenital myopathy in which the cause of the disease is a mutation in the SCN4A gene. It include is a spectrum of autosomal recessive disorders including congenital myasthenic syndrome, fetal hypokinesia, and congenital myopathy [MONDO:0100121].
Rhea reactions: RHEA:34963
Reactome: R-HSA-443632
Evidence: biological system reconstruction evidence based on paralogy evidence used in manual assertion (ECO:0005546)
References: PMID 22473783, PMID 22992729, PMID 30190309

Complex: Nav1.4 voltage-gated sodium channel complex, SCN3B-SCN4B variant
Complex Portal accession: CPX-8668

Voltage-gated sodium (Nav) channel required for the initiation and transmission of electrical impulses and carries Na+ inward across an excitable membrane. SNCA4 channels are found primarily in skeletal muscle.

Properties: The heterotrimeric channel consists of a single pore-forming alpha subunit, a non-covalently linked beta1 or beta3 subunit, and a covalently disulfide-linked beta2 or beta4 subunit. The alpha-subunit has 24 transmembrane segments organized into four domains, each of which contains 6 segments (S1−S6). The first four segments (S1−S4) of each domain form the voltage-sensor domain, and S5, S6 and the pore-loop between them form the central pore through which Na+ ions travel down their electrochemical gradient..The intracellular ends of the four pore-lining S6 helices form an activation gate at the intracellular surface of the membrane whilst the loop connecting domains III and IV forms an inactivation gate.

Gene Ontology: voltage-gated sodium channel complex (GO:0001518); voltage-gated sodium channel activity (GO:0005248); membrane depolarization during action potential (GO:0086010)